Organism: Borreliella afzelii (strain PKo) (Borrelia afzelii)

Sub-pathway: UMP from uridine
Step 1 of 1: Uridine kinase, gene udk (BAPKO_0014), UniProt Q0SPE9, EC 2.7.1.48
  uridine + ATP = UMP + ADP + H(+) [RHEA:16825]
  cytidine + ATP = CMP + ADP + H(+) [RHEA:24674]
  Location: Cytoplasm
  Evidence for the pathway: by sequence model

Pathway: UMP biosynthesis via salvage pathway (pyrimidine metabolism) in Borreliella afzelii (strain PKo) (Borrelia afzelii).
